PLPBP (Homo sapiens): relations recorded in Recon X
These relations were computed from reaction records, so a cited paper may support only one of the underlying steps.

PLPBP catalyses a step that follows the step catalysed by CAD [PMID 6469715, 10347152]; CNDP1 [PMID 4919261, 6993048, 12473676, 20178671]; CNDP2 [PMID 4919261, 6993048, 12473676, 20178671]; GGCT [PMID 2570694]; GPT [PMID 11863375]; GPT2 [PMID 11863375]; HACD1 [PMID 8602861, 8661012, 10395894, 10721716, 15489334]; HACD2 [PMID 8602861, 8661012, 10395894, 10721716, 15489334]; KYNU [PMID 9180257]; NME1 [PMID 1296212, 3003500, 4762917, 4797019, 4822504, 5059882 and 1 more]; NME1-NME2 [PMID 1296212, 3003500, 4762917, 4797019, 4822504, 5059882 and 1 more]; NME2 [PMID 1296212, 3003500, 4762917, 4797019, 4822504, 5059882 and 1 more]; NME3 [PMID 1296212, 3003500, 4762917, 4797019, 4822504, 5059882 and 1 more]; NME4 [PMID 1296212, 3003500, 4762917, 4797019, 4822504, 5059882 and 1 more]; NME5 [PMID 1296212, 3003500, 4762917, 4797019, 4822504, 5059882 and 1 more]; NME6 [PMID 1296212, 3003500, 4762917, 4797019, 4822504, 5059882 and 1 more]; NME7 [PMID 1296212, 3003500, 4762917, 4797019, 4822504, 5059882 and 1 more]; PKLR [PMID 1296212, 3003500, 4762917, 4797019, 4822504, 5059882 and 1 more]; PKM [PMID 1296212, 3003500, 4762917, 4797019, 4822504, 5059882 and 1 more]; SLC1A4 [PMID 14502423, 14530974]; SLC1A5 [PMID 14530974]; SLC36A1 [PMID 11390972, 11959859]; SLC38A1 [PMID 1348489, 7534987, 8954799, 10747860, 10891391, 10930503 and 7 more]; SLC38A2 [PMID 1348489, 7534987, 8954799, 10747860, 10891391, 10930503 and 7 more]; SLC38A3 [PMID 10823827, 12845534].
PLPBP catalyses a step that follows the step catalysed by SLC38A4 [PMID 1348489, 7534987, 8954799, 10747860, 10891391, 10930503 and 7 more]; SLC38A5 [PMID 10823827, 12845534]; SLC3A2 [PMID 10734121, 10863037, 11546643, 14770310, 18195088]; SLC6A14 [PMID 1348489, 7534987, 8954799, 10747860, 10891391, 10930503 and 8 more]; SLC7A1 [PMID 1348489, 7534987, 8954799, 10747860, 10891391, 10930503 and 7 more]; SLC7A10 [PMID 10734121, 10863037, 14770310]; SLC7A2 [PMID 1348489, 7534987, 8954799, 10747860, 10891391, 10930503 and 7 more]; SLC7A3 [PMID 1348489, 7534987, 8954799, 10747860, 10891391, 10930503 and 7 more]; SLC7A5 [PMID 14770309, 14770310]; SLC7A6 [PMID 11546643, 14770309, 14770310, 18195088]; SLC7A7 [PMID 11546643, 18195088].
PLPBP catalyses a step that precedes the step catalysed by CNDP1 [PMID 4919261, 6993048, 12473676, 20178671]; CNDP2 [PMID 4919261, 6993048, 12473676, 20178671]; GGT1 [PMID 15469854]; GPT [PMID 11863375]; GPT2 [PMID 11863375]; SLC1A4 [PMID 14530974]; SLC1A5 [PMID 14530974]; SLC36A1 [PMID 11390972, 11959859]; SLC38A3 [PMID 10823827, 12845534]; SLC38A5 [PMID 10823827, 12845534]; SLC3A1 [PMID 10958334, 11546643, 18195088, 19184091]; SLC3A2 [PMID 10734121, 10863037, 14770310]; SLC7A10 [PMID 10734121, 10863037, 14770310]; SLC7A5 [PMID 14770309, 14770310]; SLC7A6 [PMID 14770309, 14770310]; SLC7A9 [PMID 10958334, 11546643, 18195088, 19184091].
PLPBP controls consumption of D-alanine; L-alanine.
PLPBP controls production of D-alanine; L-alanine.